GLYCEROPHOSPHOLIPID METABOLISM in Cricetulus griseus
Subsystem of iCHOv1, a genome-scale metabolic model of Cricetulus griseus. It holds 64 reactions and 77 genes.

1. Acetylcholinesterase (ACHEe), EC 3.1.1.7, 3.1.1.8
   Acetylcholine + H2O → Acetate + Choline + H+  (extracellular space)
   Genes: Ache

2. Alkyl glycerol phosphate reductase (AGLPR_cho)
   1-alkyldihydroxyacetone phosphate + H+ + NADPH → O-alkylglycerone phosphate(2-) + NADP+  (cytosol)

3. Alkyl glycerol phosphate acyltransferase (AGLPT_cho)
   R total 2 position + O-alkylglycerone phosphate(2-) + H+ → 1-alkyl 2-acylglycerol 3-phosphate + H2O  (cytosol)

4. Alkyl glycerol phosphate hydrolase (AGLPH_cho), EC 3.1.3.4
   1-alkyl 2-acylglycerol 3-phosphate + H2O → 1-alkyl 2-acylglycerol + Phosphate  (cytosol)

5. Alkyl acylglycerol phosphocholine transferase (AGLPC_cho)
   1-alkyl 2-acylglycerol + CDPcholine → 1-alkyl 2-acylglycerol 3-phosphocholine + CMP + H2O + H+  (cytosol)

6. Phospholipase A2 (PLA2_cho)
   1-alkyl 2-acylglycerol 3-phosphocholine + H2O → R total 2 position + 1-alkyl 2-lysoglycerol 3-phosphocholine + H+  (cytosol)

7. Alkyl glycerol phosphocholine acetyl transferase (PAFS_cho)
   Acetyl-CoA + 1-alkyl 2-lysoglycerol 3-phosphocholine → CoA + 1-alkyl 2-acteylglycerol 3-phosphocholine  (cytosol)

8. Platelet-activating factor acetylhydrolase (PAFH_cho)
   H2O + 1-alkyl 2-acteylglycerol 3-phosphocholine → Acetate + 1-alkyl 2-lysoglycerol 3-phosphocholine + H+  (cytosol)
   Genes: Pafah2 or (LOC100774126 and Pafah1b3) or (Pafah1b1 and LOC100774126 and Pafah1b3)

9. Alkyl acylglycerol phosphoethanolamine transferase (AGLPET_cho)
   1-alkyl 2-acylglycerol + CDPethanolamine + H+ ⇌ 1-alkyl 2-acylglycerol 3-phosphoethanolamine + CMP + H2O  (cytosol)

10. Alkyl acyl glycerophosphoethanolamine desaturase (AGLPED_cho)
   1-alkyl 2-acylglycerol 3-phosphoethanolamine + H+ + NADPH + O2 → 1-alkenyl 2-acylglycerol 3-phosphoethanolamine plasmalogen + 2 H2O + NADP+  (cytosol)

11. Alkylglycerone phosphate synthase (AGPSx_cho)
   Acyl-dihydroxyacetone phosphate + Hydroxy alkyl chain → Rtotal c + 1-alkyldihydroxyacetone phosphate + H+  (peroxisome/glyoxysome)
   Genes: Agps

12. Choline-phosphate cytidylyltransferase (CPCTDTX), EC 2.7.7.15
   CTP + H+ + N-Trimethyl-2-aminoethylphosphonate → CMP-N-trimethyl-2-aminoethylphosphonate + Diphosphate  (cytosol)
   Genes: Pcyt1a or Pcyt1b

13. Choline O-acetyltransferase (CHATn), EC 2.3.1.6
   Acetyl-CoA + Choline ⇌ Acetylcholine + CoA  (nucleus)
   Genes: Chat

14. Diacylglycerol phosphate kinase (cho) (DAGK_cho)
   ATP + Diglyceride ⇌ ADP + H+ + Phosphatidate(2-)  (cytosol)
   Genes: Dgki or Dgkq or Dgkg or Dgkh or Dgka or Dgkb or Dgke or Dgkd or Dgkz

15. Phosphatidate cytidylyltransferase (CDS_cho)
   CTP + H+ + Phosphatidate(2-) → CDP-diacylglycerol(2-) + Diphosphate  (cytosol)
   Genes: Cds2

16. Cardiolipin synthase (cho) (CLS_cho), EC 2.7.8.41
   CDP-diacylglycerol(2-) + Phosphatidylglycerol(1-) ⇌ Cardiolipin + CMP + H+  (cytosol)
   Genes: 103159960

17. Phosphatidylinositol synthase (Homo sapiens) (CDIPTr_cho), EC 2.7.8.11
   CDP-diacylglycerol(2-) + Myo-Inositol ⇌ CMP + H+ + 1-phosphatidyl-1D-myo-inositol(1-)  (cytosol)
   Genes: Cdipt

18. Phosphatidylinositol 4-kinase (PIK4_cho), EC 2.7.1.67
   ATP + 1-phosphatidyl-1D-myo-inositol(1-) → ADP + H+ + 1-phosphatidyl-1D-myo-inositol 4-phosphate(3-)  (cytosol)
   Genes: Pi4ka or Pi4kb or Pi4k2a

19. Phosphatidylinositol 4-phosphate 5-kinase (PI4P5K_cho), EC 2.7.1.68
   ATP + 1-phosphatidyl-1D-myo-inositol 4-phosphate(3-) → ADP + H+ + Phosphatidylinositol 4,5-bisphosphate  (cytosol)
   Genes: LOC100750926 or Pip5k1a or Pip5k1c

20. Phosphatidyl-CMP: glycerophosphate phosphatidyltransferase (PGPPT_cho)
   CDP-diacylglycerol(2-) + Glycerol 3-phosphate → CMP + H+ + Phosphatidyl glycerol phosphate  (cytosol)
   Genes: Pgs1

21. Phosphatidylglycerol phosphate phosphatase (cho) (PGPP_cho)
   H2O + Phosphatidyl glycerol phosphate → Phosphatidylglycerol(1-) + Phosphate  (cytosol)

22. Diacylglycerol phosphate kinase (cho) (DAGKn_cho)
   ATP + Diglyceride ⇌ ADP + H+ + Phosphatidate(2-)  (nucleus)
   Genes: Dgkq or Dgki or Dgka or Dgkz

23. Ethanolamine-phosphate cytidylyltransferase (EPCTX), EC 2.7.7.14
   2-Aminoethylphosphonate + CTP + H+ → CMP-2-aminoethylphosphonate + Diphosphate  (cytosol)

24. Glycerol kinase (GLYK), EC 2.7.1.30
   ATP + Glycerol → ADP + Glycerol 3-phosphate + H+  (cytosol)
   Genes: Gk or Gk2

25. Glycerol 3 phosphate dehydrogenase  NAD (G3PD1ir), EC 1.1.1.8, 1.1.1.94
   Dihydroxyacetone phosphate + H+ + NADH ⇌ Glycerol 3-phosphate + NAD+  (cytosol)
   Genes: Gpd1

26. Glycerol kinase (GLYKm), EC 2.7.1.30
   ATP + Glycerol → ADP + Glycerol 3-phosphate + H+  (mitochondria)

27. Platelet-activating factor acetylhydrolase (PAFHe_cho)
   H2O + 1-alkyl 2-acteylglycerol 3-phosphocholine → Acetate + 1-alkyl 2-lysoglycerol 3-phosphocholine + H+  (extracellular space)
   Genes: LOC100769497

28. Choline phosphatase (PCHOLPg_cho)
   H2O + Phosphatidylcholine → Choline + H+ + Phosphatidate(2-)  (golgi apparatus)
   Genes: Pld1

29. RE3301 (RE3301G)
   H2O + Phosphatidylserine ⇌ H+ + Phosphatidate(2-) + L-Serine  (golgi apparatus)

30. Phosphatidylethanolamine N-methyltransferase (PETOHMr_cho)
   3 S-Adenosyl-L-methionine + Phosphatidylethanolamine → 3 S-Adenosyl-L-homocysteine + 3 H+ + Phosphatidylcholine  (endoplasmic reticulum)
   Genes: Pemt

31. Choline phosphatase (PCHOLPr_cho)
   H2O + Phosphatidylcholine → Choline + H+ + Phosphatidate(2-)  (endoplasmic reticulum)
   Genes: Pld1 or Pld2 or Pld3 or Pld4

32. RE3301 (RE3301R)
   H2O + Phosphatidylserine ⇌ H+ + Phosphatidate(2-) + L-Serine  (endoplasmic reticulum)

33. Phosphatidylserine decarboxylase (PSDm_cho)
   H+ + Phosphatidylserine → CO2 + Phosphatidylethanolamine  (mitochondria)
   Genes: Pisd

34. Phosphatidylethanolamine N-methyltransferase (PETOHMm_cho)
   3 S-Adenosyl-L-methionine + Phosphatidylethanolamine → 3 S-Adenosyl-L-homocysteine + 3 H+ + Phosphatidylcholine  (mitochondria)
   Genes: Pemt

35. Choline phosphatase (PCHOLPm_cho)
   H2O + Phosphatidylcholine → Choline + H+ + Phosphatidate(2-)  (mitochondria)

36. Phosphatidate cytidylyltransferase (CDSm_cho)
   CTP + H+ + Phosphatidate(2-) → CDP-diacylglycerol(2-) + Diphosphate  (mitochondria)
   Genes: Cds2

37. Phospholipase A2 (PLA2_2e_cho)
   H2O + Phosphatidylcholine → R total 2 position + H+ + Lysophosphatidylcholine  (extracellular space)
   Genes: Pla2g5 or LOC100761323 or LOC100764593 or Pla2g12a or Pla2g2f or Pla2g2d or Pla2g2a or LOC100765755 or Pla2g10 or Pla2g2e or Pla2g3 or Plb1

38. RE0066 (RE0066C), EC 2.1.1.16, 2.1.1.103, 2.1.1.71
   Phosphatidyl-N-methylethanolamine + S-Adenosyl-L-methionine → Phosphatidyl-N-dimethylethanolamine + S-Adenosyl-L-homocysteine + 2 H+  (cytosol)

39. RE3511 (RE3511C), EC 2.1.1.16, 2.1.1.71
   Phosphatidyl-N-dimethylethanolamine + S-Adenosyl-L-methionine → S-Adenosyl-L-homocysteine + Phosphatidylcholine  (cytosol)

40. S-Adenosyl-L-methionine:ethanolamine-phosphate N-methyltransferase Glycerophospholipid metabolism EC:2.1.1.103 (r0480)
   S-Adenosyl-L-methionine + Ethanolamine phosphate ⇌ N-methylethanolaminium phosphate(1-) + S-Adenosyl-L-homocysteine + H+  (cytosol)

41. Choline phosphatase (PCHOLP_cho)
   H2O + Phosphatidylcholine → Choline + H+ + Phosphatidate(2-)  (cytosol)
   Genes: Pld1 or Pld2

42. Choline O-acetyltransferase (CHAT), EC 2.3.1.6
   Acetyl-CoA + Choline ⇌ Acetylcholine + CoA  (cytosol)
   Genes: Chat

43. Choline kinase (CHOLK), EC 2.7.1.32
   ATP + Choline → ADP + Choline phosphate + H+  (cytosol)
   Genes: Chkb or 100755018

44. Choline phosphate phosphatase (CHLP), EC 3.1.3.75
   Choline phosphate + H2O → Choline + Phosphate  (cytosol)
   Genes: Phospho1

45. Phosphatidylserine synthase cho (PSSA1_cho), EC 2.7.8
   Phosphatidylcholine + L-Serine ⇌ Choline + Phosphatidylserine  (cytosol)
   Genes: Ptdss1

46. Phosphatidylserine synthase cho (PSSA2_cho)
   Phosphatidylethanolamine + L-Serine ⇌ Ethanolamine + Phosphatidylserine  (cytosol)
   Genes: LOC100763873 or Ptdss2

47. Ethanolamine kinase (ETHAK), EC 2.7.1.82
   ATP + Ethanolamine → ADP + Ethanolamine phosphate + H+  (cytosol)
   Genes: Etnk2 or Etnk1 or Chkb or 100755018

48. Ethanolamine phosphate phosphatase (ETHP), EC 3.1.3.75
   Ethanolamine phosphate + H2O → Ethanolamine + Phosphate  (cytosol)
   Genes: Phospho1

49. Phosphoethanolamine cytidyltransferase (PETHCT), EC 2.7.7.14
   CTP + Ethanolamine phosphate + H+ → CDPethanolamine + Diphosphate  (cytosol)
   Genes: Pcyt2

50. Ethanolamine phosphotransferase (CEPTE_cho)
   CDPethanolamine + Diglyceride → CMP + H+ + Phosphatidylethanolamine  (cytosol)
   Genes: Cept1 or Selenoi

51. Ethanolamine-phosphate phospho-lyase (deaminating) EC:4.2.3.2 (r0186)
   Ethanolamine phosphate + H2O → Acetaldehyde + Ammonium + Phosphate  (cytosol)

52. Sphinganine phosphate lyase (SPHPL), EC 4.1.2.27
   Ethanolamine phosphate + Hexadecanal → Sphinganine 1 phosphate  (cytosol)

53. RE3301 (RE3301C)
   H2O + Phosphatidylserine → H+ + Phosphatidate(2-) + L-Serine  (cytosol)

54. Choline phosphate cytididyltransferase (CHLPCTD), EC 2.7.7.15
   Choline phosphate + CTP + H+ → CDPcholine + Diphosphate  (cytosol)
   Genes: Pcyt1a or Pcyt1b

55. Choline phosphotransferase (CEPTC_cho)
   CDPcholine + Diglyceride → CMP + H+ + Phosphatidylcholine  (cytosol)
   Genes: Cept1 or Chpt1

56. Phospholipase A2 (PLA2_2_cho)
   H2O + Phosphatidylcholine → R total 2 position + H+ + Lysophosphatidylcholine  (cytosol)
   Genes: Pla2g4a or Pla2g4c or Pla2g4d or Pla2g4e or Pla2g4f or Pla2g6 or Pnpla1 or LOC100768312

57. Lysophospholipase (LPASE_cho)
   H2O + Lysophosphatidylcholine → Rtotal c + Sn-Glycero-3-phosphocholine + H+  (cytosol)
   Genes: Pla2g4a or Lypla1 or LOC100759021

58. Glycerophosphodiester phosphodiesterase (Glycerophosphocholine) (GPDDA1), EC 3.1.4.46, 3.1.4.2
   Sn-Glycero-3-phosphocholine + H2O → Choline + Glycerol 3-phosphate + H+  (cytosol)
   Genes: Gpcpd1

59. RE0066 (RE0066M), EC 2.1.1.16, 2.1.1.103, 2.1.1.71
   Phosphatidyl-N-methylethanolamine + S-Adenosyl-L-methionine → Phosphatidyl-N-dimethylethanolamine + S-Adenosyl-L-homocysteine + 2 H+  (mitochondria)
   Genes: Pemt

60. RE3511 (RE3511M), EC 2.1.1.16, 2.1.1.71
   Phosphatidyl-N-dimethylethanolamine + S-Adenosyl-L-methionine → S-Adenosyl-L-homocysteine + Phosphatidylcholine  (mitochondria)
   Genes: Pemt

61. RE0066 (RE0066R), EC 2.1.1.16, 2.1.1.103, 2.1.1.71
   Phosphatidyl-N-methylethanolamine + S-Adenosyl-L-methionine → Phosphatidyl-N-dimethylethanolamine + S-Adenosyl-L-homocysteine + 2 H+  (endoplasmic reticulum)
   Genes: Pemt

62. RE3511 (RE3511R), EC 2.1.1.16, 2.1.1.71
   Phosphatidyl-N-dimethylethanolamine + S-Adenosyl-L-methionine → S-Adenosyl-L-homocysteine + Phosphatidylcholine  (endoplasmic reticulum)
   Genes: Pemt

63. Alkaline phosphatase (ALKP), EC 3.1.3.2, 3.1.3.1
   Dihydroxyacetone phosphate + H2O → Dihydroxyacetone + Phosphate  (cytosol)
   Genes: LOC100751774 or Alpl or LOC100751196

64. Dihydroxyacetone kinase (DHAK), EC 2.7.1.29
   ATP + Dihydroxyacetone → ADP + Dihydroxyacetone phosphate + H+  (cytosol)
   Genes: Tkfc